# Arecoline
KEGG compound C10129

## Properties
* Formula: C8H13NO2
* Exact mass: 155.0946
* Mol weight: 155.19

## Classification
* Phytochemical compounds > Alkaloids > Alkaloids derived from nicotinic acid > Pyridine alkaloids

## Cross-references
* CAS: 63-75-2
* PubChem: 12315
* ChEBI: 2814
* KNApSAcK: C00002020
* J-GLOBAL: J4.830E
